A KEGG ortholog group

This ortholog is 3'-cyclic-ADP-D-ribose synthase.
KEGG ortholog K29278
Symbol: hopAM1
EC: 4.3.99.7
